# hsa-miR-4310

Organism: Homo sapiens
Source: miRTarBase
Content: experimentally tested microRNA to target interactions; genes are those of the organism named

Weak evidence from HITS-CLIP, PMID 19536157 (10):
STK25, MGAT5B, NUDT3, KIF6, NR4A2, MAML1, ZBTB39, KLHL24, FMNL2, PPIP5K2

Weak evidence from HITS-CLIP, PMID 23313552 (5):
- KLHL30 (kelch like family member 30)
- CREB3L2 (cAMP responsive element binding protein 3 like 2)
- TMPPE (transmembrane protein with metallophosphoesterase domain)
- RUNX1 (RUNX family transcription factor 1)
- ACVR1 (activin A receptor type 1)

Weak evidence from HITS-CLIP, PMID 23706177 (2):
GLP2R, RS1

Weak evidence from HITS-CLIP, PMID 23824327 (34):
ARL4C, C1QTNF6, C6, COX7B, DSE, DSEL, EMC2, ERN1, ESS2, FEM1B, FHDC1, IRS1, MICA, MYH9, NUP43, PACS2, PGM2L1, PHF7, PLCXD2, POLR2J3, QTMAN, RFTN2, RLIM, RNF8, SCML2,
SGTB, SLC25A34, SLC38A7, TNRC6B, UPK3BL1, WDR55, WRN, ZKSCAN3, ZNF582

Weak evidence from PAR-CLIP, HITS-CLIP, PMID 21572407 (1):
- SOWAHC (sosondowah ankyrin repeat domain family member C)

Weak evidence from PAR-CLIP, PMID 20371350 (15):
- ZNF680 (zinc finger protein 680)
- HIC2 (HIC ZBTB transcriptional repressor 2)
- MTMR3 (myotubularin related protein 3)
- FZR1 (fizzy and cell division cycle 20 related 1)
- IGF1R (insulin like growth factor 1 receptor)
- TMEM254 (transmembrane protein 254)
- YOD1 (YOD1 deubiquitinase)
- RAMAC (RNA guanine-7 methyltransferase activating subunit)
- ZDHHC18 (zDHHC palmitoyltransferase 18)
- CDADC1 (cytidine and dCMP deaminase domain containing 1)
- MAP1B (microtubule associated protein 1B)
- SETD1B (SET domain containing 1B, histone lysine methyltransferase)
- TGFBR3 (transforming growth factor beta receptor 3)
- YWHAH (tyrosine 3-monooxygenase/tryptophan 5-monooxygenase activation protein eta)
- GNG12 (G protein subunit gamma 12)

Weak evidence from PAR-CLIP, PMID 21572407 (25):
- PNISR (PNN interacting serine and arginine rich protein)
- LRIF1 (ligand dependent nuclear receptor interacting factor 1)
- RSL1D1 (ribosomal L1 domain containing 1)
- ZNF202 (zinc finger protein 202)
- DUSP3 (dual specificity phosphatase 3)
- PURB (purine rich element binding protein B)
- FGFRL1 (fibroblast growth factor receptor like 1)
- AMOT (angiomotin)
- SUN2 (Sad1 and UNC84 domain containing 2)
- TNPO1 (transportin 1)
- LCOR (ligand dependent nuclear receptor corepressor)
- CDK6 (cyclin dependent kinase 6)
- ACTR2 (actin related protein 2)
- GNAT1 (G protein subunit alpha transducin 1)
- ACVR2B (activin A receptor type 2B)
- RACGAP1 (Rac GTPase activating protein 1)
- SALL1 (spalt like transcription factor 1)
- YRDC (yrdC N6-threonylcarbamoyltransferase domain containing)
- DNAJC10 (DnaJ heat shock protein family (Hsp40) member C10)
- NUCKS1 (nuclear casein kinase and cyclin dependent kinase substrate 1)
- ASH1L (ASH1 like histone lysine methyltransferase)
- RAF1 (Raf-1 proto-oncogene, serine/threonine kinase)
- DMPK (DM1 protein kinase)
- HCFC2 (host cell factor C2)
- ARIH1 (ariadne RBR E3 ubiquitin protein ligase 1)

Weak evidence from PAR-CLIP, PMID 22012620 (8):
- PLXNA4 (plexin A4)
- EFNA5 (ephrin A5)
- B3GAT2 (beta-1,3-glucuronyltransferase 2)
- ADCY7 (adenylate cyclase 7)
- PPP1R10 (protein phosphatase 1 regulatory subunit 10)
- BAK1 (BCL2 antagonist/killer 1)
- ATF3 (activating transcription factor 3)
- MBOAT2 (membrane bound glycerophospholipid O-acyltransferase 2)

Weak evidence from PAR-CLIP, PMID 22100165 (4):
- ERP44 (endoplasmic reticulum protein 44)
- NFATC2 (nuclear factor of activated T cells 2)
- PRLR (prolactin receptor)
- ZNF736 (zinc finger protein 736)

Weak evidence from PAR-CLIP, PMID 22291592 (3):
ARHGEF28, ID2, TRMU

Weak evidence from PAR-CLIP, PMID 23446348 (18):
- CDK1 (cyclin dependent kinase 1)
- CTSB (cathepsin B)
- DEK (DEK proto-oncogene)
- DHX33 (DEAH-box helicase 33)
- FGF2 (fibroblast growth factor 2)
- GPCPD1 (glycerophosphocholine phosphodiesterase 1)
- KIF23 (kinesin family member 23)
- PLEKHA1 (pleckstrin homology domain containing A1)
- PPIG (peptidylprolyl isomerase G)
- PPIL1 (peptidylprolyl isomerase like 1)
- RCC1 (regulator of chromosome condensation 1)
- RHOQ (ras homolog family member Q)
- RIMS3 (regulating synaptic membrane exocytosis 3)
- SH3GLB1 (SH3 domain containing GRB2 like, endophilin B1)
- SLC2A3 (solute carrier family 2 member 3)
- TRIM35 (tripartite motif containing 35)
- USP42 (ubiquitin specific peptidase 42)
- YTHDC1 (YTH N6-methyladenosine RNA binding protein C1)

Weak evidence from PAR-CLIP, PMID 23592263 (15):
PDP2, WEE1, SERAC1, CELF1, PEG10, TM9SF3, UBE2Q1, DYRK3, SPATA13, NECAP1, CILK1, TM4SF1, ADO, AP1G1, CREBRF

Weak evidence from PAR-CLIP, PMID 24398324 (8):
- SREK1 (splicing regulatory glutamic acid and lysine rich protein 1)
- IGSF3 (immunoglobulin superfamily member 3)
- TRIM37 (tripartite motif containing 37)
- CAB39 (calcium binding protein 39)
- VPS4A (vacuolar protein sorting 4 homolog A)
- CAND1 (cullin associated and neddylation dissociated 1)
- KCTD2 (potassium channel tetramerization domain containing 2)
- DCTN5 (dynactin subunit 5)

Weak evidence from PAR-CLIP, PMID 26701625 (6):
- ZNF623 (zinc finger protein 623)
- LMNB2 (lamin B2)
- GPR61 (G protein-coupled receptor 61)
- COL18A1 (collagen type XVIII alpha 1 chain)
- MED16 (mediator complex subunit 16)
- CDKN1A (cyclin dependent kinase inhibitor 1A)

Weak evidence from PAR-CLIP, PMID 27292025 (5):
- PLA2G4A (phospholipase A2 group IVA)
- SLC24A4 (solute carrier family 24 member 4)
- KLHL27 (kelch like family member 27)
- CRPPA (CDP-L-ribitol pyrophosphorylase A)
- GSTO1 (glutathione S-transferase omega 1)
